Organism: Mus musculus

Ligands in cell-cell communication lists:
Cdhr2 (Cadherin-related family member 2): listed by NicheNet v1; predicted

Receptor: Cdhr5
Protein name: Cadherin-related family member 5